Regulon: T-box(Ser) regulon
Species: Macrococcus caseolyticus JCSC5402
Database: RegPrecise 3
Biological process: Amino acid metabolism
Effector: Ser-tRNA
Regulator family: RF00230
Regulog: T-box(Ser) - Staphylococcaceae
Regulator type: RNA regulatory element
Size: 1 genes in 1 operons
Method: comparative genomics reconstruction; positions are relative to the first gene's start codon

Regulated operons:
- serS. Element: TTATTTGTCTGATTG... at -246 (score 104.3). Genes: serS (MCCL_0013): Seryl-tRNA synthetase (EC 6.1.1.11).
